omega-Agatoxin IVA
Mus musculus, Comparative Toxicogenomics Database, MeSH D020867

Omega-Agatoxin IVA results in decreased activity of protein:
- Cacna1a (PMID 12817894)

Interactions in context:
- Gabapentin promotes the reaction [[omega-Agatoxin IVA results in decreased activity of CACNA1A protein] which results in decreased susceptibility to Potassium Chloride] (PMID 12817894)
- [omega-Agatoxin IVA results in decreased activity of CACNA1A protein] which results in decreased susceptibility to Potassium Chloride (PMID 12817894)
- omega-Agatoxin IVA inhibits the reaction [methoxyacetic acid results in increased expression of and results in increased secretion of CLU protein] (PMID 15840169)
